Curated chemical-gene interactions, Comparative Toxicogenomics Database
Organism: Mus musculus

The compound binds to protein:
- Abcb1a (PMID 15159388)

Compound: 8-azidoadenosine diphosphate (MeSH C021622)
